Cytochrome b (UniProt Q5ERT7, BMDBP01466)

Organism: Bos taurus
Type: enzyme
General function: Energy production and conversion
Specific function: Component of the ubiquinol-cytochrome c reductase complex (complex III or cytochrome b-c1 complex) that is part of the mitochondrial respiratory chain. The b-c1 complex mediates electron transfer from ubiquinol to cytochrome c. Contributes to the generation of a proton gradient across the mitochondrial membrane that is then used for ATP synthesis.

Associated metabolites:
Heme